A mathematical model


Rules and equations
- d(Vm)/dt = (Istim - (INa + ICa + IK + IL + IT + IKCa)) / Cm
- d(m)/dt = alpha_m * (1 - m) - beta_m * m
- d(h)/dt = alpha_h * (1 - h) - beta_h * h
- d(n)/dt = alpha_n * (1 - n) - beta_n * n
- d(Vt)/dt = (Vm - Vt) / (Rs * Ct)
- d(d)/dt = (1 - d) * alphad - d * betad
- d(o)/dt = (ooinf(Vm) - o) / tau(Vm)
- d(c)/dt = fcyt * (jmem + jer)
- d(cer)/dt = (-fer) * vcytver * jer
- iStim = iStim_mag * heav(mod(t, period) - iStim_beg) * heav(iStim_beg + iStim_dur - mod(t, period))
- beta_n = beta_n_max * exp((En - Vm) / v_beta_n)
- beta_m = beta_m_max * exp((Em - Vm) / v_beta_m)
- beta_h = beta_h_max / (1 + exp((Eh - Vm) / v_beta_h))
- alpha_n = alpha_n_max * (Vm - En) / (1 - exp((En - Vm) / v_alpha_n))
- alpha_m = alpha_m_max * (Vm - Em) / (1 - exp((Em - Vm) / v_alpha_m))
- alpha_h = alpha_h_max * exp((Eh - Vm) / v_alpha_h)
- (variable not named in the file) = abar / (1 + k1 * exp((-2) * d1 * 96.485 * Vm / 8.31342 / 310) / c)
- (variable not named in the file) = bbar / (1 + c / (k2 * exp((-2) * d2 * 96.485 * Vm / 8.31342 / 310)))
- (variable not named in the file) = 1 / (alp(Vm) + beta(Vm))
- (variable not named in the file) = alp(Vm) * tau(Vm)
- dinf = 1 / (1 + exp((-24.6 - Vm) / 11.3))
- taud = 80 * 1 / cosh((-0.031) * (Vm + 37.1))
- alphad = dinf / taud
- betad = (1 - dinf) / taud
- gca = (-gcabar) * Vm / (exp(0.117 * Vm) - 1)
- w = c^5 / (c^5 + kd^5)
- jmem = -(alpha * ICa + kpmca * c)
- jleak = pleak * (cer - c)
- jserca = kserca * c
- jer = jleak - jserca
- INa = gNa_max * m^3 * h * (Vm - ENa)
- IT = (Vm - Vt) / Rs
- IKCa = gkca * o * w * (Vm - Ek)
- ICa = gca * d^2
- IL = gL_max * (Vm - EL)
- IK = gK_max * n * n * n * n * (Vm - EK)
- i_na = INa
- i_kca = IKCa

Functions
- max(x, y) = {x if x > y; otherwise y}
- min(x, y) = {x if x < y; otherwise y}
- heav(x) = {0 if x < 0; 0.5 if x = 0; 1 if x > 0}

Parameters
Vm = -75; m = 0; h = 1; n = 0; Vt = -70; c = 0.15; o = 0.15; cer = 200; gNa_max = 0.9; gcabar = 0.05; gK_max = 0.415; gL_max = 0.0024
gKca = 0.5; ENa = 50; EK = -70; EL = -75; ECa = 50; En = -40; Em = -42; Eh = -41; Ct = 0.04; Cm = 0.009; Rs = 15; Am = 200
alpha_n_max = 0.0229; beta_n_max = 0.09616; v_alpha_m = 10; v_alpha_n = 7; v_alpha_h = 14.7; alpha_m_max = 0.208; beta_m_max = 2.081; v_beta_n = 40; v_beta_m = 18; v_beta_h = 7.6; alpha_h_max = 0.0156; beta_h_max = 3.382
kd = 0.18; alpha = 4.5e-06; kpmca = 0.2; pleak = 0.0005; kserca = 0.4; d1 = 0.84; d2 = 1; k1 = 0.18; k2 = 0.011; bbar = 0.28; abar = 0.48; fer = 0.01
vcytver = 5; fcyt = 0.01; period = 50; iStim_mag = 2; iStim_beg = 5; iStim_dur = 1; d

This is SkM_AP_KCa.ode (SBML model, repository matthiaskoenig/sbmlutils).



XPP model
This model was converted from XPP ode format to SBML using sbmlutils-0.1.5a6.
% SkM_AP_KCa.ode % Simulations for skeletal muscle fiber % % ICa(S) and IK(Ca) were incorporated to simulate AP for human skeletal muscle cells. % % "Wang YJ, Lin MW, Lin AA, Wu SN. Riluzole-induced block of voltage-gated Na(+) % current and activation of BK(Ca) channels in cultured differentiated human % skeletal muscle cell. Life Sci 2007;82:11-20."
% UNITS: millivolts, milliseconds, nanosiemens, microfarads
% INITIAL VALUES Initial Vm=-75, m=0.0, h=1.0, n=0.0, Vt=-70, c=0.15, o=0.15, cer=200
% VALUES OF THE MODEL PARAMETERS Parm gNa_max=0.9, gcabar=0.05, gK_max=0.415, gL_max=0.0024, gKca=0.5 Parm ENa=50.0, EK=-70.0, EL=-75.0, ECa=50 Parm En=-40.0, Em=-42.0, Eh=-41.0 Parm Ct=0.04, Cm=0.0090, Rs=15.0, Am=200.0 Parm alpha_n_max=0.0229, beta_n_max=0.09616 Parm v_alpha_m=10.0, v_alpha_n=7.0, v_alpha_h=14.7 Parm alpha_m_max=0.208, beta_m_max=2.081 Parm v_beta_n=40.0, v_beta_m=18.0, v_beta_h=7.6 Parm alpha_h_max=0.0156, beta_h_max=3.382
Parm kd=0.18, alpha=4.5e-6, kpmca=0.2, pleak=0.0005, kserca=0.4 Parm d1=0.84, d2=1.0, k1=0.18, k2=0.011, bbar=0.28, abar=0.48 Parm fer=0.01, vcytver=5, fcyt=0.01
% STIMULUS Parm period=50, iStim_mag=2, iStim_beg=5, iStim_dur=1 iStim= iStim_mag * heav(mod(t,period)-iStim_beg) * heav(iStim_beg+iStim_dur-mod(t,period))
beta_n= (beta_n_max * exp(((En - Vm) / v_beta_n))) beta_m= (beta_m_max * exp(((Em - Vm) / v_beta_m))) beta_h= (beta_h_max / (1.0 + exp(((Eh - Vm) / v_beta_h)))) alpha_n= (alpha_n_max * (Vm - En) / (1.0 - exp(((En - Vm) / v_alpha_n)))) alpha_m= (alpha_m_max * (Vm - Em) / (1.0 - exp(((Em - Vm) / v_alpha_m)))) alpha_h= (alpha_h_max * exp(((Eh - Vm) / v_alpha_h)))
% IK(Ca) PARAMETERS alp(Vm) = abar/(1+k1*exp(-2*d1*96.485*Vm/8.313424/(310))/c) beta(Vm) = bbar/(1+c/(k2*exp(-2*d2*96.485*Vm/8.313424/310))) tau(Vm) = 1/(alp(Vm)+beta(Vm)) ooinf(Vm) = alp(Vm)*tau(Vm) dinf = 1/(1 + exp((-24.6-Vm)/11.3)) taud = 80*(1/(cosh(-0.031*(Vm+37.1)))) alphad = dinf/taud betad = (1-dinf)/taud gca = -gcabar*Vm/(exp(0.117*Vm)-1)
% CA HANDLING MECHANISMS w=c^5/(c^5+kd^5) jmem=-(alpha*ICa+kpmca*c) jleak=pleak*(cer-c) jserca=kserca*c jer=jleak-jserca
% IONIC CURRENTS INa= (gNa_max * m**3 * h * (Vm - ENa)) IT= ((Vm - Vt) / Rs) IKCa=gkca*o*w*(Vm-Ek) ICa= gca*d^2 IL= (gL_max * (Vm - EL)) IK= (gK_max * n * n * n * n * (Vm - EK))
% DIFFERENTIAL EQUATIONS dVm/dt = ((Istim - (INa + ICa + IK + IL + IT + IKCa)) / Cm) dm/dt = ((alpha_m * (1.0 - m)) - (beta_m * m)) dh/dt = ((alpha_h * (1.0 - h)) - (beta_h * h)) dn/dt = ((alpha_n * (1.0 - n)) - (beta_n * n)) dVt/dt = ((Vm - Vt) / (Rs * Ct)) dd/dt = (1-d)*alphad - d*betad do/dt = (ooinf(Vm)-o)/tau(Vm) dc/dt = fcyt*(jmem+jer) dcer/dt =-fer*(vcytver)*jer
% AUXILLARY FUNCTIONS aux i_na=INa aux i_kca=IKCa
% NUMERICAL AND PLOTTING PARAMETERS FOR XPP @ METH=Euler, DT=0.01, TOTAL=150, MAXSTOR=50000 @ YP=vm, YHI=50, YLO=-90, XLO=0, XHI=150, BOUND=5000
done
This file has been produced by sbmlutils.
Copyright © 2017 Matthias Koenig
Redistribution and use of any part of this model, with or without modification, are permitted provided that the following conditions are met:
Redistributions of this SBML file must retain the above copyright notice, this list of conditions and the following disclaimer.
Redistributions in a different form must reproduce the above copyright notice, this list of conditions and the following disclaimer in the documentation and/or other materials provided with the distribution.